MNXR196473: 1-beta-aspartyl-N-acetyl-D-glucosaminylamine L-asparaginohydrolase

Reaction: N-acetyl-D-glucosamine (MNXM1105935) + L-asparagine (MNXM1107821) = N(4)-(beta-N-acetyl-D-glucosaminyl)-L-asparagine (MNXM2256) + H2O (WATER)
Mass and charge balanced.
Compounds:
- N-acetyl-D-glucosamine (MNXM1105935; chebi:506227), C8H15NO6, charge 0, SMILES CC(=O)N[C@H]1C(O)O[C@H](CO)[C@@H](O)[C@@H]1O
- L-asparagine (MNXM1107821; chebi:58048), C4H8N2O3, charge 0, SMILES NC(=O)C[C@H]([NH3+])C(=O)[O-]
- N(4)-(beta-N-acetyl-D-glucosaminyl)-L-asparagine (MNXM2256; chebi:58080), C12H21N3O8, charge 0, SMILES CC(=O)N[C@@H]1[C@@H](O)[C@H](O)[C@@H](CO)O[C@H]1NC(=O)C[C@H]([NH3+])C(=O)[O-]
- H2O (WATER; mnx:WATER), H2O, charge 0, SMILES [H]O[H]
EC numbers: 3.2.2.11 (beta-aspartyl-N-acetylglucosaminidase)

The same reaction in each source database:
- KEGG R01266 (1-beta-aspartyl-N-acetyl-D-glucosaminylamine L-asparaginohydrolase): N4-(Acetyl-beta-D-glucosaminyl)asparagine + H2O <=> N-Acetyl-D-glucosamine + L-Asparagine
- MetaCyc 3.2.2.11-RXN: N4-(beta-N-acetyl-D-glucosaminyl)-L-asparagine + H2O => L-asparagine + N-acetyl-D-glucosamine
- Rhea 12324: N(4)-(beta-N-acetyl-D-glucosaminyl)-L-asparagine + H2O = N-acetyl-D-glucosamine + L-asparagine
- ModelSEED rxn00936 (1-beta-Aspartyl-N-acetyl-D-glucosaminylamine L-asparaginohydrolase; R01266): H2O + N4-(Acetyl-beta-D-glucosaminyl)asparagine = N-Acetyl-D-glucosamine + L-Asparagine
- VMH AAGAAH: Water + N4-(Acetyl-Beta-D-Glucosaminyl)Asparagine => N-acetyl-D-glucosamine + L-asparagine
